TCTN3
Organism: Homo sapiens
Protein name: Tectonic-3

Receptors in cell-cell communication lists:
1. FCRL1 (Fc receptor-like protein 1): listed by Cellinker (via LIANA), NicheNet v2